Regulon: PerR regulon
Species: Bacteroides uniformis ATCC 8492
Database: RegPrecise 3
Biological process: Peroxide stress response; Oxidative stress response
Effector: Hydrogen peroxide
Regulator family: FUR
Regulator locus tag: BACUNI_01378
Regulog: PerR - Bacteroidaceae
Regulator type: Transcription factor
Regulation mode: repressor
Size: 10 genes in 5 operons
Method: comparative genomics reconstruction; positions are relative to the first gene's start codon

Regulated operons:
Operon BT1211-cydA-cydB
  Site: ATATTTGTAATCATTATAATTTT at 70 (score 6.5)
  BT1211 (BACUNI_02171): hypothetical protein
  cydA (BACUNI_02172): Cytochrome d ubiquinol oxidase subunit I (EC 1.10.3.-)
  cydB (BACUNI_02173): Cytochrome d ubiquinol oxidase subunit II (EC 1.10.3.-)
Operon tpx
  Site: TAATTTGTTATGTATACATATAA at -35 (score 5)
  tpx (BACUNI_04341): Thiol peroxidase, Tpx-type (EC 1.11.1.15)
Operon ftn
  Site: ACTTTTGTAATGATTTCAATTTA at -36 (score 5.8)
  ftn (BACUNI_04391): Ferritin
Operon acn-icd-gltA
  Site: TAATTTGTAATCTTTACAATAAT at -45 (score 6)
  acn (BACUNI_01674): Aconitate hydratase (EC 4.2.1.3)
  icd (BACUNI_01673): Isocitrate dehydrogenase [NADP] (EC 1.1.1.42)
  gltA (BACUNI_01672): Citrate synthase (si) (EC 2.3.3.1)
Operon perR-rbr
  Site: AAAAATGTAATAATTACAAGTTT at -38 (score 6.6)
  perR (BACUNI_01378): Peroxide stress regulator PerR, Fur family
  rbr (BACUNI_01379): Rubrerythrin
